Curated chemical-gene interactions, Comparative Toxicogenomics Database
Organism: Homo sapiens

The compound results in decreased activity of protein:
- ABCB11 (PMID 24014644)

The compound results in increased activity of protein:
- CASP3 (PMID 21295106)

Interactions in context:
- the compound inhibits the reaction [ABCB11 protein results in increased transport of Taurocholic Acid] (PMID 24014644)

Compound: ergocristine (MeSH C100270)
